Anxiety neurosis (finding)
Organism: Homo sapiens
Source: DisGeNet, disease

Members (38):
ADORA2A, APP, CARTPT, CHRNA5, CHRNB2, CNR1, CRH, CRHR1, CRHR2, CRP, DIXDC1, DNMT1, DRD2, EOMES, FMR1, FOS, GABRA2, GLO1, GNB1, GRM8, HTR7, IFNA2, MAGI2, MDK, MECP2, MIF, NPS, NPY, NPY1R, OXT, PAM, RAI1, SERPINA1, SHANK1, SLC6A3, SLC6A4, TNF, UCN